Causal activity model. Organism: Rattus norvegicus.

1. activity of Map2k1 [mutant phenotype: PMID 17264162]
   is causally upstream of or within MAPK cascade [mutant phenotype: PMID 17264162]

2. activity of Map2k1 [mutant phenotype: PMID 17264162]
   is causally upstream of or within insulin receptor signaling pathway [mutant phenotype: PMID 17264162]

Gene products: Map2k1

Model: Map2k1 (RGD:70495)